MNXR142759: Demand for Deacylated-Glycophosphatidylinositol (Gpi)-Anchored Protein, Endoplasmatic Reticulum

Reaction: Deacylated-glycophosphatidylinositol (GPI)-anchored protein (MNXM17162) [side 1] = Deacylated-glycophosphatidylinositol (GPI)-anchored protein (MNXM17162) [side 2]
Mass and charge balanced. Transport between compartments.
Compounds:
- Deacylated-glycophosphatidylinositol (GPI)-anchored protein (MNXM17162; biggM:dgpi_prot_hs)

The same reaction in each source database:
- BiGG DM_dgpi_prot_hs_r (Demand for Deacylated-Glycophosphatidylinositol (Gpi)-Anchored Protein, Endoplasmatic Reticulum): Deacylated-glycophosphatidylinositol (GPI)-anchored protein [model boundary] = Deacylated-glycophosphatidylinositol (GPI)-anchored protein [endoplasmic reticulum]
